Target: FAM174C
Organism: Homo sapiens
Identifier: Q9BVV8
Protein name: Protein FAM174C

Regulation collected from pathway and interaction resources:
ESR1 (Estrogen receptor) regulates transcription of FAM174C [HTRIdb; PMID 18414489]
MYC (Myc proto-oncogene protein) regulates transcription of FAM174C [HTRIdb; PMID 18414489]

Intercellular roles and location: ecm, intracellular, plasma membrane transmembrane, transmembrane